SynGO synapse annotation of Gabrg2
GO-CAM causal activity model. Organism: Rattus norvegicus.
Rationale: Title: "The gamma 2 subunit of the GABAA receptor is concentrated in synaptic junctions containing the alpha 1 and beta 2/3 subunits in hippocampus, cerebellum and globus pallidus." - Based on the known transmembrane topology of the protein, the "integral component of ... membrane" term was chosen.. Experimental description: "Four rats were deeply ...."
Gene products: Gabrg2

Annotated activities:
1. activity of Gabrg2 [electron microscopy, immunodetection assay: PMID 9014159]
   occurs in: postsynaptic specialization membrane (part of GABA-ergic synapse (part of hippocampal formation)) [PMID 9014159]

2. activity of Gabrg2 [electron microscopy, immunodetection assay: PMID 9014159]
   occurs in: postsynaptic specialization membrane (part of GABA-ergic synapse (part of globus pallidus)) [PMID 9014159]

3. activity of Gabrg2 [electron microscopy, immunodetection assay: PMID 9014159]
   occurs in: postsynaptic specialization membrane (part of GABA-ergic synapse (part of cerebellum)) [PMID 9014159]